Pathway figure: Iron homeostasis and iron-mediated ROS in cancer
Paper: The role of iron homeostasis and iron-mediated ROS in cancer. Jia-Fu Ying, et al. Am J Cancer Res. 2021;11(5):1895-1912. PMC8167679, F1
Possible Homo sapiens genes, matched automatically to the figure's text: CDK1, STAT3, SLC7A11

Caption: The schematic diagram of some iron-related pathway in cancer cells. The excess iron would impact the degradation of p53, then promote the tumorigenicity; iron binds the protein CDK1 activate 4E-BP1, then lead to translation of GP130 via JAK/STAT3 pathway; Fe2+ produce ROS in cancer cells which inhibits the proliferation of cells trough p53/p21/p38 MAPK pathway; p53 could also inhibit the uptake of cystine to repress expression of SLC7A11, and then promote the ferroptosis in cancer cells.
